COL11A2 (collagen, type XI, alpha 2)
Signalling relations curated in SPIKE. Organism: Homo sapiens.

- Interacts with: DDR2 [PMID 17703188]